(2S)-3-(1H-indol-3-yl)-2-isocyanopropanoate (cpd31820) in ModelSEED biochemistry

formula C12H9N2O2, charge -1, mass 213.215; SMILES [C-]#[N+][C@@H](Cc1c[nH]c2ccccc12)C(=O)[O-]; InChIKey UBSZGFBFCQBSCZ-NSHDSACASA-M

Synonyms: L-tryptophan isonitrile

MetaCyc CPD-20766; ChEBI 140652

Formed in:
- L-Tryptophan + D-Ribulose5-phosphate => H2O + Phosphate + Formaldehyde + H+ + Acetol + (2S)-3-(1H-indol-3-yl)-2-isocyanopropanoate (rxn42838, EC 4.1.99.25)
Consumed in:
- O2 + 2-Oxoglutarate + H+ + (2S)-3-(1H-indol-3-yl)-2-isocyanopropanoate => H2O + 2 CO2 + Succinate + 3-[(Z)-2-isocyanoethenyl]-1H-indole (rxn42175, EC 1.14.20.11)
- O2 + 2-Oxoglutarate + H+ + (2S)-3-(1H-indol-3-yl)-2-isocyanopropanoate => H2O + 2 CO2 + Succinate + 3-[(E)-2-isocyanoethenyl]-1H-indole (rxn45193, EC 1.14.20.12)